4'-hydroxychalcone
organism not stated, Comparative Toxicogenomics Database, MeSH C561448

4'-hydroxychalcone binds to protein:
- AR (PMID 25349334)
